Pathway figure: Normal and Pathological NRF2 Signalling in the Central Nervous System
Paper: Normal and Pathological NRF2 Signalling in the Central Nervous System. Tony Heurtaux, et al. Antioxidants (Basel). 2022 Aug;11(8):1426. PMC9394413, F2
Possible Homo sapiens genes, matched automatically to the figure's text: KEAP1, CUL3, RBX1

Caption: NRF2-KEAP1 signalling pathway in basal conditions. Under homeostatic conditions, NRF2 is sequestered by cytoplasmic KEAP1/CUL3-RBX1 E3 ubiquitin ligase complex and targeted to proteasomal degradation. CUL3, Cullin-3; KEAP1, Kelch-like ECH-associated protein 1; NRF2, nuclear factor erythroid 2-related factor 2; RBX1, RING Box Protein 1; Ub, Ubiquitin.
